Pathway figure: KEGGs pathway and GO molecular function (MF) analysis based on AD correlated interactors of Apaf-1 and TNFA
Paper: Zonisamide Ameliorated the Apoptosis and Inflammation in Cerebellar Tissue of Induced Alcohol Addiction Animal Model. Fırat Aşır, et al. Life (Basel). 2024 Jul;14(7). PMC11278003, F5
Automatic matches of the figure's words to Homo sapiens gene names (unchecked): TNF, IL6, IL1B, TLR4, GAPDH, CRP, INS, CD4, IL10

Caption: KEGGs pathway and GO molecular function (MF) analysis based on AD correlated interactors of Apaf-1 and TNF-α. The Venn diagram represents the quantities of shared and non-shared proteins in the PPI networks. Functional annotations of shared PPI networks were illustrated using box plots, where a larger box indicates stronger enrichments (FDR < 0.05). CD4: cluster of differentiation 4, CRP: C-reactive protein, Cyt: cytokine, GAPDH: glyceraldehyde 3-phosphate dehydrogenase, IL: interleukin, INS: insulin, OR: oxidoreductase, Sp: signaling pathway, TLR4: toll-like receptor 4, TNF: tumor necrosis factor
